Reaction: phenylglyoxylate:NAD+ oxidoreductase (CoA benzoylating)
KEGG reaction R02450

[Equation]
alpha-Oxo-benzeneacetic acid + CoA + NAD+ <=> Benzoyl-CoA + CO2 + NADH + H+

[Compounds]
  NAD+ (C00003, C21H28N7O14P2)
  NADH (C00004, C21H29N7O14P2)
  CoA (C00010, C21H36N7O16P3S)
  CO2 (C00011, CO2)
  H+ (C00080, H)
  Benzoyl-CoA (C00512, C28H40N7O17P3S)
  alpha-Oxo-benzeneacetic acid (C02137, C8H6O3)

[Substrate-product pairs]
  NAD+ / NADH (RC00001)
  CoA / Benzoyl-CoA (RC00004)
  Benzoyl-CoA / alpha-Oxo-benzeneacetic acid (RC02860)

[Pathways]
  Phenylalanine metabolism (map00360)
  Metabolic pathways (map01100)

[Enzymes]
  phenylglyoxylate dehydrogenase (acylating) (EC 1.2.1.58)

[Orthologs]
  phenylglyoxylate dehydrogenase alpha subunit (padG, K18355)
  phenylglyoxylate dehydrogenase beta subunit (padI, K18356)
  phenylglyoxylate dehydrogenase gamma subunit (padE, K18357)
  phenylglyoxylate dehydrogenase delta subunit (padF, K18358)
  phenylglyoxylate dehydrogenase epsilon subunit (padH, K18359)

[Cross-references]
  RHEA: 10375

[References]
  Hirsch W et al. Phenylglyoxylate:NAD+ oxidoreductase (CoA benzoylating), a new enzyme of anaerobic phenylalanine metabolism in the denitrifying bacterium Azoarcus evansii. Eur J Biochem 251:907-15 (1998) PMID:9490067
